Curated chemical-gene interactions, Comparative Toxicogenomics Database
Organism: organism not stated

The compound results in decreased activity of protein:
- KCNA5 (PMID 22275899)

Interactions in context:
- the compound results in decreased activity of [KCNJ3 protein binds to KCNJ5 protein] (PMID 22275899)

Compound: NIP142 (MeSH C427584)
